Organism: Corynebacteriaceae
Source: RegPrecise 3
Regulator type: Transcription factor
Regulation mode: repressor (activator)
Genomes: Corynebacterium efficiens YS-314 (155 genes); Corynebacterium glutamicum ATCC 13032 (237 genes); Corynebacterium diphtheriae NCTC 13129 (80 genes); Corynebacterium jeikeium K411 (78 genes); Corynebacterium urealyticum DSM 7109 (84 genes); Corynebacterium aurimucosum ATCC 700975 (89 genes); Corynebacterium amycolatum SK46 (61 genes); Corynebacterium kroppenstedtii DSM 44385 (68 genes)
Most common sites: GGTGGGCTGGGTCACC, GGTGACCCAGCCCACC, TGTGATGCATTCGACA, TATGGCTGACCACACA, TGTGAATAGACTTACA, TGTGATGAAATTAACT

Regulated gene orthologs, most conserved first:
- whiB4 (Predicted transcriptional regulator, WhiB family): 8 of 8 genomes (CE0283, cg0337, DIP0299, jk1976, cur_1871, cauri_0202, CORAM0001_1589, ckrop_2012)
- sdhC (Succinate dehydrogenase, cytochrome b subunit (EC 1.3.99.1)): 7 of 8 genomes (CE0386, cg0445, DIP0370, cur_0201, cauri_0257, CORAM0001_0083, ckrop_1953)
- sdhA (Succinate dehydrogenase, flavoprotein subunit (EC 1.3.99.1)): 7 of 8 genomes (CE0387, cg0446, DIP0371, cur_0202, cauri_0258, CORAM0001_0084, ckrop_1952)
- sdhB (Succinate dehydrogenase, iron-sulfur cluster subunit (EC 1.3.99.1)): 7 of 8 genomes (CE0388, cg0447, DIP0372, cur_0203, cauri_0259, CORAM0001_0085, ckrop_1951)
- cg0448 (Conserved hypothetical protein): 7 of 8 genomes (CE0389, cg0448, DIP0373, cur_0204, cauri_0260, CORAM0001_0086, ckrop_1950)
- rpf2 (Cell wall-binding protein): 7 of 8 genomes (CE0971, cg1037, jk1512, cur_0562, cauri_0849, CORAM0001_2172, ckrop_0524)
- ksgA (Dimethyladenosine transferase (EC 2.1.1.-)): 7 of 8 genomes (CE0972, cg1038, jk1511, cur_0563, cauri_0850, CORAM0001_2171, ckrop_0525)
- rpf1 (Resuscitation-promoting factor Rpf1): 7 of 8 genomes (CE0894, cg0936, jk0416, cur_1567, cauri_0758, CORAM0001_1607, ckrop_0433)
- pck (Phosphoenolpyruvate carboxykinase [GTP] (EC 4.1.1.32)): 7 of 8 genomes (CE2691, cg3169, DIP2180, jk0151, cur_0173, cauri_2359, ckrop_0253)
- serC (Phosphoserine aminotransferase (EC 2.6.1.52)): 7 of 8 genomes (cg0948, DIP0784, jk0425, cur_1558, cauri_0766, CORAM0001_1616, ckrop_0443)
- pta (Phosphate acetyltransferase (EC 2.3.1.8)): 7 of 8 genomes (cg3048, DIP2055, jk0250, cur_1739, cauri_2288, CORAM0001_1353, ckrop_1687)
- ackA (Acetate kinase (EC 2.7.2.1)): 7 of 8 genomes (cg3047, DIP2054, jk0251, cur_1738, cauri_2287, CORAM0001_1352, ckrop_1686)
- acnR (Aconitase gene transcriptional regulator AcnR, TetR family): 7 of 8 genomes (cg1738, DIP1284, jk0970, cur_1020, cauri_1235, CORAM0001_0959, ckrop_0939)
- aceA (Isocitrate lyase (EC 4.1.3.1) / Methylisocitrate lyase (EC 4.1.3.30)): 6 of 8 genomes (CE2232, cg2560, jk1933, cur_0191, CORAM0001_0079, ckrop_1958)
- ispE (4-diphosphocytidyl-2-C-methyl-D-erythritol kinase (EC 2.7.1.148)): 6 of 8 genomes (CE0973, cg1039, jk1510, cur_0564, cauri_0851, ckrop_0526)
- cg1142 (Conserved hypothetical protein): 6 of 8 genomes (CE1067, cg1142, jk0402, cur_1582, cauri_0587, CORAM0001_0544)
- echA3 (3-hydroxyisobutyryl-CoA hydrolase (EC 3.1.2.4)): 6 of 8 genomes (CE0981, cg1049, DIP0885, cauri_0859, CORAM0001_0396, ckrop_0533)
- cg0952 (Putative membrane protein): 6 of 8 genomes (CE1091, cg0952, DIP0790, cur_1522, cauri_0770, CORAM0001_1954)
- mctC (Monocarboxylic acid transporter): 6 of 8 genomes (CE1092, cg0953, DIP0791, cur_1523, cauri_0771, CORAM0001_1955)
- ctaA (Cytochrome oxidase assembly protein): 6 of 8 genomes (CE1691, cg1769, DIP1300, jk0989, cur_1002, CORAM0001_0940)
- glcB (Malate synthase G (EC 2.3.3.9)): 6 of 8 genomes (CE2231, cg2559, jk1932, cur_0192, CORAM0001_0080, ckrop_1956)
- aldA (Aldehyde dehydrogenase (EC 1.2.1.3)): 6 of 8 genomes (CE2625, cg3096, jk0202, cur_1813, cauri_2317, CORAM0001_1521)
- ltsA (Asparagine synthetase [glutamine-hydrolyzing] (EC 6.3.5.4)): 6 of 8 genomes (CE2088, cg2410, DIP1630, jk0714, cauri_1702, ckrop_0707)
- gltA (Citrate synthase (EC 2.3.3.1)): 6 of 8 genomes (CE0905, cg0949, jk0426, cur_1557, cauri_0767, ckrop_0444)
- dnaB (Replicative DNA helicase (EC 3.6.1.-)): 6 of 8 genomes (CE2816, cg3304, cur_1984, cauri_2437, CORAM0001_2242, ckrop_2079)
- tpiA (Triosephosphate isomerase (EC 5.3.1.1)): 6 of 8 genomes (CE1704, cg1789, DIP1308, cur_0993, CORAM0001_0928, ckrop_0967)
- glxR (Carbohydrate and energy metabolism global transcriptional regulator GlxR, Crp family): 6 of 8 genomes (cg0350, DIP0303, jk1972, cauri_0205, CORAM0001_1594, ckrop_2008)
- gdh (NADP-specific glutamate dehydrogenase (EC 1.4.1.4)): 6 of 8 genomes (cg2280, DIP1547, jk1192, cur_0800, CORAM0001_1037, ckrop_0600)
- acn (Aconitate hydratase (EC 4.2.1.3) / 2-methylisocitrate dehydratase (EC 4.2.1.99)): 6 of 8 genomes (cg1737, DIP1283, jk0969, cur_1021, cauri_1236, ckrop_0938)
- pbp1B (Multimodular transpeptidase-transglycosylase (EC 2.4.1.129)): 6 of 8 genomes (DIP0298, jk1977, cur_1872, cauri_0201, CORAM0001_1588, ckrop_2013)
- whiB1 (Predicted transcriptional regulator, WhiB family): 5 of 8 genomes (CE0783, cg0878, DIP0712, cauri_0691, ckrop_1487)
- cg1040 (Predicted ABC transporter, ATP-binding protein): 5 of 8 genomes (CE0974, cg1040, jk1509, cur_0565, ckrop_0527)
- ctaE (Cytochrome c oxidase polypeptide III (EC 1.9.3.1)): 5 of 8 genomes (CE2085, cg2406, DIP1627, cur_1236, cauri_1699)
- qcrC (Ubiquinol cytochrome C oxidoreductase, cytochrome C1 subunit): 5 of 8 genomes (CE2084, cg2405, DIP1626, cur_1235, cauri_1698)
- qcrA (Ubiquinol-cytochrome C reductase, iron-sulfur subunit (EC 1.10.2.2)): 5 of 8 genomes (CE2083, cg2404, DIP1625, cur_1234, cauri_1697)
- qcrB (Ubiquinol cytochrome C oxidoreductase, cytochrome B subunit (EC 1.10.2.2)): 5 of 8 genomes (CE2082, cg2403, DIP1624, cur_1233, cauri_1696)
- mptB (Putative membrane protein): 5 of 8 genomes (CE1688, cg1766, jk0986, cur_1005, CORAM0001_0943)
- CORAM0001_0942 (ABC-type multidrug transport system, ATPase component): 5 of 8 genomes (CE1689, cg1767, jk0987, cur_1004, CORAM0001_0942)
- CORAM0001_0941 (ABC drug efflux pump, inner membrane subunit, DrrB family): 5 of 8 genomes (CE1690, cg1768, jk0988, cur_1003, CORAM0001_0941)
- gluA (Glutamate ABC transporter, ATP-binding protein): 5 of 8 genomes (CE1844, cg2136, jk0654, cauri_1495, CORAM0001_1423)
- gluB (Glutamate ABC transporter, substrate-binding protein): 5 of 8 genomes (CE1845, cg2137, jk0655, cauri_1496, CORAM0001_1424)
- gluC (Glutamate ABC transporter, permease protein 1): 5 of 8 genomes (CE1846, cg2138, jk0656, cauri_1497, CORAM0001_1425)
- gluD (Glutamate ABC transporter, permease protein 2): 5 of 8 genomes (CE1847, cg2139, jk0657, cauri_1498, CORAM0001_1426)
- serB (Phosphoserine phosphatase (EC 3.1.3.3)): 5 of 8 genomes (CE2417, cg2779, DIP1863, cauri_2107, ckrop_1407)
- cg2778 (Putative hydrolase): 5 of 8 genomes (CE2416, cg2778, DIP1862, cauri_2106, ckrop_1406)
- copB (Copper-translocating P-type ATPase (EC 3.6.3.4)): 5 of 8 genomes (CE0281, cg3281, DIP0061, jk1429, ckrop_1943)
- actA (Butyryl-CoA:acetate-CoA transferase (EC 2.8.3.8)): 5 of 8 genomes (CE2460, cg2840, jk0384, cur_1605, cauri_2148)
- ctaC (Cytochrome c oxidase polypeptide II (EC 1.9.3.1)): 5 of 8 genomes (CE2087, cg2409, DIP1629, cauri_1701, ckrop_0708)
- ctaF (Cytochrome c oxidase polypeptide IV (EC 1.9.3.1)): 5 of 8 genomes (CE2086, cg2408, DIP1628, cauri_1700, ckrop_0709)
- copR (Copper homeostasis transcriptional regulator CopR, OmpR family): 5 of 8 genomes (CE0278, cg3285, DIP0064, jk1432, ckrop_1940)
- copS (Copper homeostasis regulatory system, sensor kinase): 5 of 8 genomes (CE0279, cg3284, DIP0063, jk1431, ckrop_1941)
- prpD (2-methylcitrate dehydratase (EC 4.2.1.79)): 5 of 8 genomes (CE0716, cg0796, jk1666, cur_0447, cauri_0542)
- prpC (2-methylcitrate synthase (EC 2.3.3.5)): 5 of 8 genomes (CE0718, cg0798, jk1665, cur_0448, cauri_0544)
- cg3090 (Predicted permease, MFS family): 5 of 8 genomes (CE0332, jk1940, cur_1844, cauri_1655, ckrop_1972)
- gap (NAD-dependent glyceraldehyde-3-phosphate dehydrogenase (EC 1.2.1.12)): 5 of 8 genomes (CE1706, cg1791, DIP1310, cauri_1200, ckrop_0969)
- metE (5-methyltetrahydropteroyltriglutamate--homocysteine methyltransferase (EC 2.1.1.14)): 5 of 8 genomes (cg1290, jk0234, cur_1766, CORAM0001_1322, ckrop_1726)
- fabG2 (3-oxoacyl-[acyl-carrier protein] reductase (EC 1.1.1.100)): 5 of 8 genomes (jk0822, cur_1136, cauri_2167, CORAM0001_1413, ckrop_0819)
- fas (Acyl dehydratase): 5 of 8 genomes (jk0821, cur_1137, cauri_2166, CORAM0001_1414, ckrop_0818)
- fadA2 (3-ketoacyl-CoA thiolase (EC 2.3.1.16) / Acetyl-CoA acetyltransferase (EC 2.3.1.9)): 5 of 8 genomes (jk0823, cur_1135, cauri_2168, CORAM0001_1412, ckrop_0820)
- fadD5 (Long-chain-fatty-acid--CoA ligase (EC 6.2.1.3)): 5 of 8 genomes (jk0597, cur_1339, cauri_1816, CORAM0001_1546, ckrop_1328)
- ramB (Acetate metabolism transcriptional regulator RamB, XRE family): 4 of 8 genomes (CE0385, cg0444, DIP0369, cauri_0256)
- cg0879 (Conserved hypothetical protein): 4 of 8 genomes (CE0784, cg0879, cur_0497, cauri_0692)
- putP (Sodium/proline symporter): 4 of 8 genomes (CE1262, cg1314, jk1363, cauri_1030)
- coaA (Pantothenate kinase (EC 2.7.1.33)): 4 of 8 genomes (CE1057, DIP0931, cur_0603, ckrop_0568)
- fum (Fumarate hydratase class II (EC 4.2.1.2)): 4 of 8 genomes (CE1071, cg1145, CORAM0001_0460, ckrop_0578)
- deaD (Cold shock ATP-dependent RNA helicase): 4 of 8 genomes (CE1259, cg1307, DIP1018, cur_0684)
- ptsG (Glucose-specific PTS system, IIABC component): 4 of 8 genomes (CE1458, cg1537, cauri_2289, ckrop_0817)
- ptsI (Phosphoenolpyruvate-protein phosphotransferase of PTS system (EC 2.7.3.9)): 4 of 8 genomes (CE1826, cg2117, DIP1428, ckrop_1089)
- glnK (Nitrogen regulatory protein PII): 4 of 8 genomes (CE1967, cg2260, jk1196, ckrop_1188)
- amtB (ammonium transporter NrgA): 4 of 8 genomes (CE1968, cg2261, jk1197, ckrop_1189)
- ctaD (Cytochrome c oxidase polypeptide I (EC 1.9.3.1)): 4 of 8 genomes (CE2418, cg2780, DIP1864, cauri_2108)
- glnA (Glutamine synthetase type I (EC 6.3.1.2)): 4 of 8 genomes (CE2104, cg2429, cur_1255, cauri_1720)
- gntP (Gluconate permease): 4 of 8 genomes (CE0611, cg3216, DIP0253, cauri_0620)
- sufR (Iron-sulfur cluster biogenesis transcriptional regulator SufR, ArsR family): 4 of 8 genomes (CE1687, cg1765, jk0985, cur_1006)
- sufB (Iron-sulfur cluster assembly protein SufB): 4 of 8 genomes (CE1686, cg1764, jk0984, cur_1007)
- sufD (Iron-sulfur cluster assembly protein SufD): 4 of 8 genomes (CE1685, cg1763, jk0983, cur_1008)
- sufC (Iron-sulfur cluster assembly ATPase protein SufC): 4 of 8 genomes (CE1684, cg1762, jk0982, cur_1009)
- sufS (Cysteine desulfurase (EC 2.8.1.7), SufS subfamily): 4 of 8 genomes (CE1683, cg1761, jk0981, cur_1010)
- sufU (Iron-sulfur cluster assembly scaffold protein): 4 of 8 genomes (CE1682, cg1760, jk0980, cur_1011)
- sufT (Predicted Fe-S cluster assembly protein): 4 of 8 genomes (CE1681, cg1759, jk0979, cur_1012)
- accD1 (Propionyl-CoA carboxylase beta chain (EC 6.4.1.3)): 4 of 8 genomes (CE0738, cg0812, cauri_0563, CORAM0001_2207)
- ramA (Acetate metabolism transcriptional regulator RamA, LuxR family): 4 of 8 genomes (CE2445, cg2831, DIP1889, ckrop_0422)
- atpB (ATP synthase A chain (EC 3.6.3.14)): 4 of 8 genomes (CE1309, DIP1046, cur_0710, cauri_1068)
- atpE (ATP synthase C chain (EC 3.6.3.14)): 4 of 8 genomes (CE1310, DIP1047, cur_0711, cauri_1069)
- atpF (ATP synthase B chain (EC 3.6.3.14)): 4 of 8 genomes (CE1311, DIP1048, cur_0712, cauri_1070)
- atpH (ATP synthase delta chain (EC 3.6.3.14)): 4 of 8 genomes (CE1312, DIP1049, cur_0713, cauri_1071)
- atpA (ATP synthase alpha chain (EC 3.6.3.14)): 4 of 8 genomes (CE1313, DIP1050, cur_0714, cauri_1072)
- atpG (ATP synthase gamma chain (EC 3.6.3.14)): 4 of 8 genomes (CE1314, DIP1051, cur_0715, cauri_1073)
- atpD (ATP synthase beta chain (EC 3.6.3.14)): 4 of 8 genomes (CE1315, DIP1052, cur_0716, cauri_1074)
- atpC (ATP synthase epsilon chain (EC 3.6.3.14)): 4 of 8 genomes (CE1316, DIP1053, cur_0717, cauri_1075)
- thrC (Threonine synthase (EC 4.2.3.1)): 4 of 8 genomes (CE2122, cg2437, cur_1285, ckrop_0694)
- pgk (Phosphoglycerate kinase (EC 2.7.2.3)): 4 of 8 genomes (CE1705, cg1790, DIP1309, ckrop_0968)
- ppc (Phosphoenolpyruvate carboxylase (EC 4.1.1.31)): 4 of 8 genomes (CE1703, cg1787, DIP1122, cauri_0522)
- cg0360 (Predicted phosphatase): 4 of 8 genomes (cg0360, DIP0311, jk1964, cur_1859)
- cspB (Cold-shock DNA-binding domain protein): 4 of 8 genomes (cg0938, jk0417, cauri_0759, CORAM0001_1608)
- cg3220 (conserved membrane-spanning protein): 4 of 8 genomes (cg3220, jk0028, cauri_2404, CORAM0001_2075)
- copZ (Copper insertion chaperone and transporter component): 4 of 8 genomes (cg3283, DIP0062, jk1430, ckrop_1942)
- gabD2 (Succinate-semialdehyde dehydrogenase [NADP+] (EC 1.2.1.16)): 4 of 8 genomes (cg0567, DIP0833, jk0450, CORAM0001_0315)
- pqo (Pyruvate oxidase [ubiquinone, cytochrome] (EC 1.2.2.2)): 4 of 8 genomes (cg2891, jk0715, cauri_2195, ckrop_0693)
- cg3286 (conserved hypothetical protein): 4 of 8 genomes (cg3286, DIP0066, jk1433, ckrop_1939)
- copO (Multicopper oxidase, secreted): 4 of 8 genomes (cg3287, DIP0067, jk1434, ckrop_1938)
- ilvB (Acetolactate synthase, large subunit (EC 2.2.1.6)): 4 of 8 genomes (cg1435, DIP1098, cur_0753, cauri_1130)
- ilvN (Acetolactate synthase, small subunit (EC 2.2.1.6)): 4 of 8 genomes (cg1436, DIP1099, cur_0754, cauri_1131)
- ilvC (Ketol-acid reductoisomerase (EC 1.1.1.86)): 4 of 8 genomes (cg1437, DIP1100, cur_0755, cauri_1132)
- fadE3 (Butyryl-CoA dehydrogenase (EC 1.3.99.2)): 4 of 8 genomes (jk0295, cur_1688, CORAM0001_1295, ckrop_1642)
- fadE4 (Probable acyl-CoA dehydrogenase (EC 1.3.99.3)): 4 of 8 genomes (jk0296, cur_1687, CORAM0001_1294, ckrop_1641)
- fadA1 (3-ketoacyl-CoA thiolase (EC 2.3.1.16) / Acetyl-CoA acetyltransferase (EC 2.3.1.9)): 4 of 8 genomes (jk0160, cur_0179, CORAM0001_1995, ckrop_0258)
- fadB1 (Enoyl-CoA hydratase [isoleucine degradation] (EC 4.2.1.17) / 3-hydroxyacyl-CoA dehydrogenase (EC 1.1.1.35) / 3-hydroxybutyryl-CoA epimerase (EC 5.1.2.3)): 4 of 8 genomes (jk0159, cur_0178, CORAM0001_1996, ckrop_0257)
- fadE6 (Butyryl-CoA dehydrogenase (EC 1.3.99.2)): 4 of 8 genomes (jk1462, cur_0606, CORAM0001_0453, ckrop_0571)
- nrdF (Ribonucleotide reductase of class Ib (aerobic), beta subunit (EC 1.17.4.1)): 3 of 8 genomes (CE2419, cg2781, DIP1865)
- gltB (Glutamate synthase [NADPH] large chain (EC 1.4.1.13)): 3 of 8 genomes (CE0158, cg0229, jk0076)
- gltD (Glutamate synthase [NADPH] small chain (EC 1.4.1.13)): 3 of 8 genomes (CE0159, cg0230, jk0077)
- gntK (Gluconokinase (EC 2.7.1.12)): 3 of 8 genomes (CE2384, cg2732, DIP0254)
- cg1313 (Putative exported protein): 3 of 8 genomes (CE1261, cg1313, jk1364)
- cg1314 (integral membrane protein): 3 of 8 genomes (CE1260, cg1312, jk1365)
- fas-IB (Fatty acids acetyl transferase (EC 2.3.1.38) / Enoyl-[acyl-carrier-protein] reductase of FASI (EC 1.3.1.9) / 3-hydroxypalmitoyl-[acyl-carrier-protein] dehydratase (EC 4.2.1.61)): 3 of 8 genomes (CE0913, cg0957, cauri_0280)
- cg1141 (Conserved hypothetical protein): 3 of 8 genomes (CE1066, cg1141, CORAM0001_0545)
- cg1143 (Predicted transcriptional regulator, GntR family): 3 of 8 genomes (CE1068, cg1143, CORAM0001_0543)
- narK (Nitrate/nitrite transporter): 3 of 8 genomes (CE1297, cg1345, DIP0501)
- narG (Respiratory nitrate reductase alpha chain (EC 1.7.99.4)): 3 of 8 genomes (CE1296, cg1344, DIP0500)
- narH (Respiratory nitrate reductase beta chain (EC 1.7.99.4)): 3 of 8 genomes (CE1295, cg1343, DIP0499)
- narI (Respiratory nitrate reductase gamma chain (EC 1.7.99.4)): 3 of 8 genomes (CE1293, cg1341, DIP0497)
- ndh (NADH dehydrogenase (EC 1.6.99.3)): 3 of 8 genomes (CE1593, cg1656, ckrop_0879)
- pfkB (1-phosphofructokinase (EC 2.7.1.56)): 3 of 8 genomes (CE1828, cg2119, ckrop_1091)
- ptsF (Fructose-specific PTS, IIABC component): 3 of 8 genomes (CE1829, cg2120, ckrop_1092)
- ptsH (Phosphocarrier protein of PTS system): 3 of 8 genomes (CE1830, cg2121, ckrop_1094)
- cg1840 (Conserved hypothetical protein): 3 of 8 genomes (CE1750, cg1840, CORAM0001_2135)
- glnD ([Protein-PII] Uridylyltransferase): 3 of 8 genomes (CE1966, cg2258, ckrop_1187)
- genF (Fumarylpyruvate hydrolase): 3 of 8 genomes (CE2859, cg3350, cur_1672)
- ftn (Ferritin): 3 of 8 genomes (CE2420, cg2782, DIP1866)
- sucC (Succinyl-CoA ligase [ADP-forming], beta chain (EC 6.2.1.5)): 3 of 8 genomes (CE2451, cg2837, cauri_2063)
- birA (Biotin-protein ligase (EC 6.3.4.15)): 3 of 8 genomes (CE0740, cg0814, CORAM0001_2206)
- cg0815 (Putative membrane protein): 3 of 8 genomes (CE0741, cg0815, CORAM0001_2205)
- prpB (Methylisocitrate lyase (EC 4.1.3.30)): 3 of 8 genomes (CE0717, cg0797, cauri_0543)
- pstS (Phosphate ABC transport system, substrate-binding protein): 3 of 8 genomes (CE2467, cg2846, DIP1910)
- pstC (Phosphate ABC transport system, permease protein 1): 3 of 8 genomes (CE2466, cg2845, DIP1909)
- pstA (Phosphate ABC transport system, permease protein 2): 3 of 8 genomes (CE2465, cg2844, DIP1908)
- fas-IA ([Acyl-carrier-protein] acetyl transferase of FASI (EC 2.3.1.38) / Enoyl-[acyl-carrier-protein] reductase of FASI (EC 1.3.1.9) / 3-hydroxypalmitoyl-[acyl-carrier-protein] dehydratase of FASI (EC 4.2.1.61)): 3 of 8 genomes (CE2392, cg2743, CORAM0001_1183)
- cg1735 (Secreted cell wall-associated hydrolase (invasion-associated protein)): 3 of 8 genomes (CE1659, cg1735, DIP1281)
- qacA (Antiseptic resistance protein): 3 of 8 genomes (cg2893, cur_0020, cauri_2196)
- pfkA (6-phosphofructokinase (EC 2.7.1.11)): 3 of 8 genomes (cg1409, DIP1088, cauri_1116)
- msiK1 (Maltose/maltodextrin ABC transporter, ATP-binding protein): 3 of 8 genomes (cg2708, DIP0539, cauri_1277)
- cg2707 (Predicted ATPase): 3 of 8 genomes (cg2707, DIP0538, cauri_1278)
- famR (Fatty acids metabolism transcriptional regulator FamR, MarR family): 3 of 8 genomes (jk0257, cur_1726, ckrop_1677)
- cg2803 (Conserved hypothetical protein): 3 of 8 genomes (jk0403, cur_1581, cauri_0588)
- icd (Isocitrate dehydrogenase [NADP] (EC 1.1.1.42); Monomeric isocitrate dehydrogenase [NADP] (EC 1.1.1.42)): 3 of 8 genomes (jk1693, cauri_0526, CORAM0001_0292)
- acx (Acyl-CoA oxidase 1, peroxisomal (EC 1.3.3.6)): 3 of 8 genomes (jk1941, cur_1845, cauri_2169)
- leuB (3-isopropylmalate dehydrogenase (EC 1.1.1.85)): 3 of 8 genomes (cur_0764, CORAM0001_0706, ckrop_1234)
- benE (Benzoate transporter): 2 of 8 genomes (CE2502, cg2643)
- benK (Benzoate transporter, MFS family): 2 of 8 genomes (CE2310, cg2642)
- benA (Benzoate 1,2-dioxygenase, alpha subunit (EC 1.14.12.10)): 2 of 8 genomes (CE2305, cg2637)
- benB (Benzoate 1,2-dioxygenase, beta subunit (EC 1.14.12.10)): 2 of 8 genomes (CE2306, cg2638)
- benC (Benzoate 1,2-dioxygenase, gamma subunit (EC 1.14.12.10)): 2 of 8 genomes (CE2307, cg2639)
- benD (1,2-dihydroxycyclohexa-3,5-diene-1-carboxylate dehydrogenase (EC 1.3.1.25)): 2 of 8 genomes (CE2308, cg2640)
- pdxK (Pyridoxal kinase (EC 2.7.1.35)): 2 of 8 genomes (CE0975, cg1041)
- utrD (Urea ABC transporter, ATP-binding protein 1): 2 of 8 genomes (CE1004, cg1065)
- utrE (Urea ABC transporter, ATP-binding protein 1): 2 of 8 genomes (CE1005, cg1066)
- utrA (Urea ABC transporter, substrate-binding protein): 2 of 8 genomes (CE1000, cg1061)
- utrB (Urea ABC transporter, permease protein 1): 2 of 8 genomes (CE1001, cg1062)
- cg1140 (Conserved hypothetical protein): 2 of 8 genomes (CE1065, cg1140)
- cg1139 (Conserved hypothetical protein): 2 of 8 genomes (CE1064, cg1139)
- cg1144 (Conserved hypothetical protein): 2 of 8 genomes (CE1069, cg1144)
- pobA (P-hydroxybenzoate hydroxylase (EC 1.14.13.2)): 2 of 8 genomes (CE1133, cg1226)
- qacX (Predicted permease): 2 of 8 genomes (CE2496, cg2895)
- cg1050 (Conserved hypothetical protein): 2 of 8 genomes (CE0982, cg1050)
- fruR (Fructose utilization transcriptional regulator FruR, DeoR family): 2 of 8 genomes (CE1827, cg2118)
- dtpT (Di-/tripeptide transporter): 2 of 8 genomes (CE2903, cg3382)
- genK (Gentisate transporter): 2 of 8 genomes (CE2862, cg3353)
- genH (3-hydroxybenzoate 6-hydroxylase): 2 of 8 genomes (CE2863, cg3354)
- genR (3-hydroxybenzoate degradation transcriptional regulator, IclR family): 2 of 8 genomes (CE2861, cg3352)
- genD (Gentisate 1,2-dioxygenase (EC 1.13.11.4)): 2 of 8 genomes (CE2860, cg3351)
- genM (Maleylpyruvate isomerase, mycothiol-dependent (EC 5.2.1.4)): 2 of 8 genomes (CE2858, cg3349)
- cg3226 (L-lactate permease, PF00083 family): 2 of 8 genomes (CE2761, cg3226)
- lldD (L-lactate dehydrogenase (EC 1.1.2.3)): 2 of 8 genomes (CE2762, cg3227)
- adhA (Alcohol dehydrogenase, Zn-dependent ( EC:1.1.1.1 )): 2 of 8 genomes (CE0053, cg3107)
- cg3195 (Flavin-containing monooxygenase (FMO)): 2 of 8 genomes (CE0612, cg3195)
- catA (Protocatechuate 3,4-dioxygenase beta subunit (EC 1.13.11.1)): 2 of 8 genomes (CE2304, cg2636)
- catB (Muconate cycloisomerase (EC 5.5.1.1)): 2 of 8 genomes (CE2303, cg2635)
- catC (Muconolactone isomerase (EC 5.3.3.4)): 2 of 8 genomes (CE2302, cg2634)
- pcaH (Protocatechuate 3,4-dioxygenase beta chain (EC 1.13.11.3)): 2 of 8 genomes (CE2301, cg2631)
- pcaG (Protocatechuate 3,4-dioxygenase alpha chain (EC 1.13.11.3)): 2 of 8 genomes (CE2300, cg2630)
- pcaB (3-carboxy-cis,cis-muconate cycloisomerase (EC 5.5.1.2)): 2 of 8 genomes (CE2299, cg2629)
- pcaC (4-carboxymuconolactone decarboxylase (EC 4.1.1.44)): 2 of 8 genomes (CE2298, cg2628)
- purK (Phosphoribosylaminoimidazole carboxylase ATPase subunit (EC 4.1.1.21)): 2 of 8 genomes (CE0742, cg0816)
- citH (Citrate transporter CitH): 2 of 8 genomes (CE2906, cg0088)
- pstB (Phosphate ABC transport system, ATP-binding protein): 2 of 8 genomes (CE2464, cg2843)
- cg2610 (Predicted ABC transporter, substrate-binding protein): 2 of 8 genomes (cg2610, cauri_1081)
- cg2952 (Conserved hypothetical protein): 2 of 8 genomes (cg2952, DIP1978)
- accDA (Acetyl-coenzyme A carboxyl transferase alpha chain (EC 6.4.1.2) / Acetyl-coenzyme A carboxyl transferase beta chain (EC 6.4.1.2)): 2 of 8 genomes (cg0951, ckrop_0449)
- qacR (Drugs resistance transcriptional regulator protein QacR, TetR family): 2 of 8 genomes (cg2894, cur_0019)
- cg1839 (ATPase, AAA family): 2 of 8 genomes (cg1839, CORAM0001_2136)
- ldh (L-lactate dehydrogenase (EC 1.1.1.27)): 2 of 8 genomes (cg3219, DIP2255)
- glpQ (Glycerophosphoryl diester phosphodiesterase (EC 3.1.4.46)): 2 of 8 genomes (cg3215, DIP2254)
- cg3214 (Conserved hypothetical protein): 2 of 8 genomes (cg3214, DIP2253)
- sucD (Succinyl-CoA ligase [ADP-forming], alpha chain (EC 6.2.1.5)): 2 of 8 genomes (cg2836, cauri_2062)
- acpS (Holo-[acyl-carrier protein] synthase (EC 2.7.8.7)): 2 of 8 genomes (cg2738, CORAM0001_1182)
- pyc (Pyruvate carboxyl transferase (EC 6.4.1.1)): 2 of 8 genomes (cg0791, DIP0646)
- gabT2 (4-aminobutyrate aminotransferase (EC 2.6.1.19)): 2 of 8 genomes (cg0566, cauri_0643)
- gabP (Predicted amino acids permease): 2 of 8 genomes (cg0568, cauri_0647)
- glfT (Galactofuranosyl transferase (EC 2.4.1.287)): 2 of 8 genomes (cg0246, jk2043)
- gat (Glutamine amidotransferase (EC 6.3.5.2)): 2 of 8 genomes (cg1739, CORAM0001_0958)
- fadD11 (Acyl-CoA synthetase, AMP-binding protein): 2 of 8 genomes (jk0465, cur_0740)
- fadD10 (4-coumarate--CoA ligase 1 (EC 6.2.1.12)): 2 of 8 genomes (jk0224, cur_1749)
- fadH (2,4-dienoyl-CoA reductase [NADPH] (EC 1.3.1.34)): 2 of 8 genomes (jk0075, CORAM0001_1826)
- fadD6 (Long-chain-fatty-acid--CoA ligase (EC 6.2.1.3)): 2 of 8 genomes (jk1915, cur_0212)
- sugR (Sugar metabolism transcriptional regulator SugR, DeoR family): 2 of 8 genomes (cauri_1478, ckrop_1090)
- CE0277 (Hypothetical protein): 1 of 8 genomes (CE0277)
- CE0739 (Hypothetical protein): 1 of 8 genomes (CE0739)
- rmlB2 (UDP-glucose 4-epimerase (EC 5.1.3.2)): 1 of 8 genomes (CE0333)
- cg2361 (Cell division initiation protein): 1 of 8 genomes (cg2361)
- cg2965 (Predicted transcriptional regulator, AraC family): 1 of 8 genomes (cg2965)
- xylC (Benzaldehyde dehydrogenase (EC 1.2.1.28 )): 1 of 8 genomes (cg2953)
- nlpC (Predicted endopeptidase): 1 of 8 genomes (cg2402)
- metX (Homoserine O-acetyltransferase (EC 2.3.1.31)): 1 of 8 genomes (cg0961)
- cg1086 (Predicted tRNA-processing ribonuclease): 1 of 8 genomes (cg1086)
- pcaK (4-hydroxybenzoate transporter): 1 of 8 genomes (cg1225)
- rolH (3-(3-hydroxyphenyl)propionate hydroxylase (EC 1.14.13.127)): 1 of 8 genomes (cg1309)
- rolM (Maleylacetate reductase (EC 1.3.1.32)): 1 of 8 genomes (cg1310)
- rolD (Catechol 1,2-dioxygenase (EC 1.13.11.1)): 1 of 8 genomes (cg1311)
- narJ (nitrate reductase delta chain): 1 of 8 genomes (cg1342)
- uspA2 (Universal stress protein UspA-like nucleotide-binding protein): 1 of 8 genomes (cg1595)
- PF09900 (Hypothetical protein, DUF2127 domain): 1 of 8 genomes (cg0836)
- iolC (5-dehydro-2-deoxygluconokinase (EC 2.7.1.92)): 1 of 8 genomes (cg0197)
- iolX (Hypothetical protein in inositol utilization operon): 1 of 8 genomes (cg0198)
- iolA (Malonate semialdehyde dehydrogenase [acetylating] (EC 1.2.1.18)): 1 of 8 genomes (cg0199)
- iolB (5-deoxy-glucuronate isomerase (EC 5.3.1.n1)): 1 of 8 genomes (cg0201)
- iolD (3D-(3,5/4)-trihydroxycyclohexane-1,2-dione hydrolase (EC 3.7.1.n2)): 1 of 8 genomes (cg0202)
- iolE (Inosose dehydratase (EC 4.2.1.44)): 1 of 8 genomes (cg0203)
- iolG (Inositol 2-dehydrogenase (EC 1.1.1.18)/D-chiro-inositol 3-dehydrogenase (EC 1.1.1.n6)): 1 of 8 genomes (cg0204)
- iolH (Myo-inositol catabolism protein iolH): 1 of 8 genomes (cg0205)
- cg3388 (Predicted 3-hydroxybenzoate and gentisate utilization transcriptional regulator, IclR family): 1 of 8 genomes (cg3388)
- cg2824 (SAM-dependent methyltransferase): 1 of 8 genomes (cg2824)
- cg0875 (Conserved hypothetical protein): 1 of 8 genomes (cg0875)
- cg3389 (Predicted dehydrogenase): 1 of 8 genomes (cg3389)
- cg3390 (Hypothetical protein): 1 of 8 genomes (cg3390)
- idhA1 (myo-inositol 2-dehydrogenase): 1 of 8 genomes (cg3391)
- idhA2 (myo-inositol 2-dehydrogenase): 1 of 8 genomes (cg3392)
- srtB (Sortase-like protein): 1 of 8 genomes (cg3251)
- cg3250 (Short hypothetical protein): 1 of 8 genomes (cg3250)
- cg3221 (Predicted hydrolase, HAD superfamily): 1 of 8 genomes (cg3221)
- cg3223 (NADPH-dependent FMN reductase): 1 of 8 genomes (cg3223)
- pkp (Pyruvate kinase, chloroplastic type (EC 2.7.1.40)): 1 of 8 genomes (cg3218)
- cg3170 (Putative membrane protein): 1 of 8 genomes (cg3170)
- tctC (Citrate TTT family transporter, subunit C): 1 of 8 genomes (cg3127)
- tctB (Citrate TTT family transporter, subunit B): 1 of 8 genomes (cg3126)
- tctA (Citrate TTT family transporter, subunit A): 1 of 8 genomes (cg3125)
- vanA (Vanillate O-demethylase oxygenase subunit (EC 1.14.13.82)): 1 of 8 genomes (cg2616)
- vanB (Vanillate O-demethylase oxidoreductase (EC 1.14.13.-)): 1 of 8 genomes (cg2617)
- vanK (Vannilate permease): 1 of 8 genomes (cg2618)
- kup (Kup system potassium uptake protein): 1 of 8 genomes (cg0817)
- cg0819 (Hypothetical protein): 1 of 8 genomes (cg0819)
- purE (Phosphoribosylaminoimidazole carboxylase catalytic subunit (EC 4.1.1.21)): 1 of 8 genomes (cg0820)
- cg0821 (Conserved hypothetical protein): 1 of 8 genomes (cg0821)
- cg2739 (Predicted permease, MSF superfamily): 1 of 8 genomes (cg2739)
- recJ (Ssingle-stranded DNA exonuclease): 1 of 8 genomes (cg1956)
- ugpA (Glycerol-3-phosphate ABC transporter, permease protein 1 (TC 3.A.1.1.3)): 1 of 8 genomes (cg1568)
- ugpE (Glycerol-3-phosphate ABC transporter, permease protein 2 (TC 3.A.1.1.3)): 1 of 8 genomes (cg1569)
- ugpB (Glycerol-3-phosphate ABC transporter, substrate-binding protein (TC 3.A.1.1.3)): 1 of 8 genomes (cg1570)
- ugpC (Glycerol-3-phosphate ABC transporter, ATP-binding protein (TC 3.A.1.1.3)): 1 of 8 genomes (cg1571)
- fabG1 (3-oxoacyl-[acyl-carrier-protein] reductase (EC 1.1.1.100)): 1 of 8 genomes (cg0344)
- cg0345 (Putative metal-dependent hydrolase of the TIM-barrel fold): 1 of 8 genomes (cg0345)
- fadE (Acyl-CoA dehydrogenase (EC 1.3.99.-)): 1 of 8 genomes (cg0346)
- fadB (Predicted enoyl-CoA hydratase (EC 4.2.1.17)): 1 of 8 genomes (cg0347)
- cg0247 (Putative glycosyl lyase): 1 of 8 genomes (cg0247)
- cynT (Carbonic anhydrase (EC 4.2.1.1)): 1 of 8 genomes (DIP1979)
- DIP1282 (Putative ORF): 1 of 8 genomes (DIP1282)
- fadD7 (Long-chain-fatty-acid--CoA ligase (EC 6.2.1.3)): 1 of 8 genomes (jk2042)
- hapE (4-hydroxyacetophenone monooxygenase (EC 1.14.13.84)): 1 of 8 genomes (cauri_0642)
- lipN (Putative lipase/esterase): 1 of 8 genomes (cauri_0641)
- DIP1662 (Predicted transcriptional regulator, GntR family): 1 of 8 genomes (cauri_1654)
- CORAM0001_0542 (Hypothetical protein): 1 of 8 genomes (CORAM0001_0542)

Regulog: GlxR - Corynebacteriaceae
Biological process: Energy metabolism; Carbohydrate metabolism
Effector: Cyclic 3',5'-AMP
Regulator family: CRP
